MNXR131042: ketohexokinase

Reaction: GDP (MNXM1103285) + beta-D-fructose 1-phosphate (MNXM1104787) + H(+) (MNXM1) = GTP (MNXM1103553) + keto-D-fructose (MNXM1363863)
Mass and charge balanced.
Compounds:
- GDP (MNXM1103285; chebi:58189), C10H12N5O11P2, charge -3, SMILES NC1=NC2=C(N=CN2[C@@H]2O[C@H](COP(=O)([O-])OP(=O)([O-])[O-])[C@@H](O)[C@H]2O)C(=O)N1
- beta-D-fructose 1-phosphate (MNXM1104787; chebi:138881), C6H11O9P, charge -2, SMILES O=P([O-])([O-])OC[C@@]1(O)O[C@H](CO)[C@@H](O)[C@@H]1O
- H(+) (MNXM1; mnx:PROTON), H, charge 1, SMILES [H+]
- GTP (MNXM1103553; chebi:37565), C10H12N5O14P3, charge -4, SMILES NC1=NC2=C(N=CN2[C@@H]2O[C@H](COP(=O)([O-])OP(=O)([O-])OP(=O)([O-])[O-])[C@@H](O)[C@H]2O)C(=O)N1
- keto-D-fructose (MNXM1363863; chebi:48095), C6H12O6, charge 0, SMILES O=C(CO)[C@@H](O)[C@H](O)[C@H](O)CO
EC numbers: 2.7.1.3 (ketohexokinase)

The same reaction in each source database:
- SABIO-RK 12056: GTP + D-Fructose = GDP + D-Fructose 1-phosphate
